Pathway figure: Theoretical mechanisms involved in the crosstalk between insulin-like growth factor-I receptor (IGF-IR) and thyrotropin receptor (TSHR) pathways
Paper: Building the Case for Insulin-Like Growth Factor Receptor-I Involvement in Thyroid-Associated Ophthalmopathy. Terry J. Smith, et al. Front Endocrinol (Lausanne). 2016;7:167. PMC5206614, F1

Caption: Theoretical mechanisms involved in the crosstalk between insulin-like growth factor-I receptor (IGF-IR) and thyrotropin receptor (TSHR) pathways. (A) Binding of TSH-like agonists to TSHR activates the classical post-receptor pathway by inducing cAMP production, resulting in activation of protein kinase A, mitogen-activated ERK kinase (MEK), and mitogen-activated protein kinase (MAPK). Phosphorylated MAPK translocates to the nucleus where it stimulates several transcription factors regulating gene expression. In this scenario, TSHR activation of its post-receptor pathways is independent of IGF-IR activation. (B) Binding of IGF-I-like agonists to IGF-IR activates the classical post-receptor pathway by inducing receptor autophosphorylation leading to activation of the phosphoinositide 3-kinase pathway and phosphorylation of Akt. Phosphorylated Akt increases translocation of glucose and is essential for cell survival. Auto-phosphorylated IGF-IR may also activate Ras which stimulates RAF kinase activity and that of MEK, leading to stimulation of mitogen-activated protein kinase (MAPK). Phosphorylated MAPK translocates to the nucleus where it phosphorylates specific transcription factors regulating gene expression. In this scenario, stimulation of IGF-IR and its post-receptor pathways is independent of TSHR activation. (C) Bidirectional crosstalk between the two receptors can occur. IGF-IR agonists can enhance the effects of TSHR agonists. When IGF-IR agonists bind to IGF-IR and TSHR agonists bind to TSHR, additive/synergistic effects can result in higher amplitude stimulation and phosphorylation of MAPK than that resulting from TSHR agonists or IGF-IR agonists acting alone. (D) A specific antibody directly targeting IGF-IR might attenuate both IGF-IR- and TSHR-mediated events, thus inhibiting additive/synergistic actions of IGF-IR agonists mediated through TSHR. Blocking IGF-IR with an IGF-IR-specific antagonist may be equivalent to its knockdown. This situation is accompanied by relative TSHR insensitivity (). (E) IGF-IR and TSHR appear to form a physical/functional tyrosine kinase/G protein-coupled receptor (RTK/GPCR) hybrid (). Such hybrids utilize components of GPCR signaling and can thus activate conventional pathways used by both receptors. Importantly, IGF-IR stimulation by IGF-IR agonists may lead to non-canonical TSHR signaling. Thus, the identical pathways downstream from TSHR may be activated. In this model, signaling downstream from TSHR may occur independently of TSHR activation. Thus, functional IGF-IR/TSHR hybrids may result in bidirectional receptor crosstalk. (F) Formation of IGF-IR/TSHR hybrid receptors may underlie inhibitory anti-IGF-IR antibody attenuation of actions initiated at both receptors. Thus, blocking IGF-IR may inhibit both IGF-IR and TSHR-mediated effects. This situation may carry functional equivalence to knocking down IGF-IR, where relative insensitivity to TSH has been demonstrated ().
